A biosynthetic gene cluster
Organism: Streptomyces arenae (NCBI taxon 29301)
Biosynthetic class: terpene
Locus: HQ292065.1
Annotation: completeness unknown, quality questionable.

Genes, in cluster order
- ADO85568.1: putative WD-repeat containing protein
- pntR (ADO85569.1): PntR. predicted role: regulatory
- gapR (ADO85570.1): GapR. EC 1.2.1.12
- pntM (ADO85571.1): PntM. predicted role: biosynthetic, additional; domains p450
- pntH (ADO85572.1): PntH. predicted role: biosynthetic, additional; domains PhyH
- pntG (ADO85573.1): PntG. predicted role: transport
- pntF (ADO85574.1): PntF. predicted role: biosynthetic, additional; domain order PKS_KR
- pntE (ADO85575.1): PntE. predicted role: other
- pntD (ADO85576.1): PntD. predicted role: biosynthetic, additional; domain order TauD
- pntB (ADO85577.1): PntB. predicted role: biosynthetic, additional
- pntA (ADO85578.1): PntA. predicted role: biosynthetic; domains Terpene_synth_C
- pntI (ADO85579.1): PntI. predicted role: biosynthetic, additional; domains p450
- ADO85580.1: ornithine cyclodeaminase. predicted role: biosynthetic, additional
- ADO85581.1: nonribosomal peptide synthetase. predicted role: biosynthetic, additional; domain order Condensation_LCL
- ADO85582.1: thioesterase II. predicted role: biosynthetic, additional; domain order Thioesterase
- ADO85583.1: nonribosomal peptide synthetase. predicted role: biosynthetic, additional; domain order Condensation_LCL - PCP
- ADO85584.1: nonribosomal peptide synthetase. predicted role: biosynthetic, additional; domain order PCP

References: PMID 21284395, doi:10.1016/s0040-4039(01)88256-3, doi:10.1021/ja111279h, doi:10.1016/0003-9861(89)90006-4, doi:10.7164/antibiotics.38.1114

This cluster makes pentalenolactone (MIBiG BGC0000653).

Compounds
- pentalenolactone: also called (1R,4aR,6aR,7S,9aS)-7,8-dimethyl-2-oxospiro[4,4a,6a,7-tetrahydropentaleno[1,6a-c]pyran-1,2'-oxirane]-5-carboxylic acid, Arenaemycin E; C15H16O5, 276.0998 Da; class Higher terpenoid; SMILES [H][C@@]12COC(=O)[C@]3(CO3)[C@@]11C=C(C)[C@@H](C)[C@@]1([H])C=C2C(O)=O; bioactivity: antibacterial, antiviral at 0.1 µg/mL; structure evidence: NMR [doi:10.1016/s0040-4039(01)88256-3]; Mass spectrometry [doi:10.1016/s0040-4039(01)88256-3]; database ids pubchem:24199350, chebi:70816, npatlas:NPA014531